SynGO synapse annotation of Dstn
GO-CAM causal activity model. Organism: Mus musculus.
Rationale: Figure 1c-f: confocal imaging of immunofluorescence labeling for ADF (Actin-depolymerizing factor, gene DSTN), Synaptophysin (SYP) and PSD-95 (DLG4) in cultured hippocampal neurons showed localization to both pre- and post-synapse. Figure 1g-i: immunogold EM of ADF in mouse CA1 and CA3 stratum radiatum showed localization to both pre- and post-synapse, with higher abundance in the former.. Experimental description: M&M: "Preembedding electron microscopy Two mice were perfused with 2% paraformaldehyde ..." antibody: rabbit anti-ADF (1:5,000; Sigma Aldrich)
Gene products: Dstn

Annotated activities:
1. activity of Dstn [cell-based assay, confocal microscopy, electron microscopy, immunodetection assay: PMID 22046357]
   occurs in: presynapse (part of glutamatergic synapse (part of hippocampal formation)) [PMID 22046357]